EC 1.3.8.2: 4,4'-diapophytoene desaturase (4,4'-diapolycopene-forming)

Reaction catalysed:
- 15-cis-4,4'-diapophytoene + 4 FAD + 4 H(+) = all-trans-4,4'-diapolycopene + 4 FADH2
Other names: 4,4'-diapophytoene desaturase; dehydrosqualene desaturase
Comments:
- The enzyme catalyzes four successive dehydrogenations, resulting in production of 4,4'-diapolycopene.
- While the enzyme from Staphylococcus aureus was only shown to produce 4,4'-diaponeurosporene in vivo, it is able to catalyze the last reaction in vitro.
Class: Oxidoreductases (EC 1.-.-.-) > Acting on the CH-CH group of donors (EC 1.3.-.-) > With a flavin as acceptor (EC 1.3.8.-)
Rhea reactions: 15-cis-4,4'-diapophytoene + 4 FAD + 4 H(+) = all-trans-4,4'-diapolycopene + 4 FADH2 (RHEA:31391); 15-cis-4,4'-diapophytoene + 3 FAD + 3 H(+) = all-trans-4,4'-diaponeurosporene + 3 FADH2 (RHEA:42800)
Pathways recorded on its proteins:
- Carotenoid biosynthesis (1)

Swiss-Prot proteins (1 in 1 organisms):
- Methylomonas sp: crtN (Q4VKV1)
